Candidate Homo sapiens genes, from OCR of the figure and alias matching: TXNIP, NLRP3, IL1B
Candidate Mus musculus genes, from OCR of the figure and alias matching: ras, Txnip, Nlrp3

Caption: ROS are important contributor to renal injury and inflammation. These ROS, when produced in excess cause oxidative stress. This leads to dissociation of TXNIP (Thioredoxin interacting protein) from Trx1 (Thioredoxin), binding of TXNIP to NLRP3, and inflammasome activation. The activated inflammasome leads to production of caspase-1, IL-1β, and IL-18 and associated inflammatory response. The NFkB pathway also plays an important role in production of cytokines, chemokines and adhesion molecules. The pathways are interrelated with cross talks between them.
Paper: Activation of the NLRP3 Inflammasome in association with Calcium Oxalate crystal-induced Reactive Oxygen Species in kidneys. Sunil Joshi, et al. J Urol. ;193(5):1684-1691. PMC4406847, F4
Pathway figure: ROS are important contributor to renal injury and inflammation
